MNXR97282: Digalactosyl-diacylglycerol galactohydrolase (18:1(9Z)/16:1(9Z))

Reaction: D-Galactose (MNXM1364488) + Monogalactosyldiacylglycerol (1-(9Z)-octadecenoyl,2-(9Z)-hexadecenoyl, 18:1(9Z)/16:1(9Z)) (MNXM147159) = Digalactosyldiacylglycerol (1-(9Z)-octadecenoyl,2-(9Z)-hexadecenoyl, 18:1(9Z)/16:1(9Z)) (MNXM146384) + H2O (WATER)
Not balanced or not checked.

The same reaction in each source database:
- BiGG DGDGGH1819Z1619Z (Digalactosyl-diacylglycerol galactohydrolase (18:1(9Z)/16:1(9Z))): D-Galactose + Monogalactosyldiacylglycerol (1-(9Z)-octadecenoyl,2-(9Z)-hexadecenoyl, 18:1(9Z)/16:1(9Z)) = Digalactosyldiacylglycerol (1-(9Z)-octadecenoyl,2-(9Z)-hexadecenoyl, 18:1(9Z)/16:1(9Z)) + H2O H2O
- BiGG DGDGGH_OLE_HDE_c (Digalactosyl-diacylglycerol galactohydrolase (18:1(9Z)/16:1(9Z))): D-Galactose + Monogalactosyldiacylglycerol (1-(9Z)-octadecenoyl,2-(9Z)-hexadecenoyl, 18:1(9Z)/16:1(9Z)) = H2O H2O + Digalactosyldiacylglycerol (1-(9Z)-octadecenoyl,2-(9Z)-hexadecenoyl, 18:1(9Z)/16:1(9Z))
